capsule polysaccharide biosynthesis locus of Acinetobacter baumannii (PUL0072)
============================================================

Experimentally studied polysaccharide utilization locus (dbCAN-PUL).
Substrate: capsule polysaccharide
Direction: biosynthesis
Organism: Acinetobacter baumannii
Genome: APRA01000009, 555847-581577
Loci: wzc-wzb-wza-gna-psaA-psaB-psaC-psaD-psaE-psaF-wzx-kpsS2-wzy-gtr5-itrA3-galU-ugd-gpi-gne1-pgm
Evidence: sugar utilization assay, NMR, sequence homology analysis
PMID: 30664967
CAZyme families: GT2,GT0
Paper: Production of the K16 capsular polysaccharide by Acinetobacter baumannii ST25 isolate D4 involves a novel glycosyltransferase encoded in the KL16 gene cluster. 30664967, Int J Biol Macromol. 2019 May 1;128:101-106. doi: 10.1016/j.ijbiomac.2019.01.080. Epub 2019 Jan 18.

A new capsular polysaccharide (CPS) biosynthesis gene cluster, KL16, was found in the genome sequence of a clinical Acinetobacter baumannii ST25 isolate, D4. The variable part of KL16 contains a module of genes for synthesis of 5,7-diacetamido-3,5,7,9-tetradeoxy-l-glycero-l-manno-non-2-ulosonic acid (5,7-di-N-acetylpseudaminic acid, Pse5Ac7Ac), a gene encoding ItrA3 that initiates the CPS synthesis with d-GlcpNAc, and two glycosyltransferase (Gtr) genes. The K16 CPS was studied by sugar analysis and Smith degradation along with 1D and 2D (1)H and (13)C NMR spectroscopy, and shown to be built up of linear trisaccharide repeats containing d-galactose (d-Gal), N-acetyl-d-glucosamine (d-GlcNAc), and Pse5Ac7Ac. The d-Galp residue is linked to the d-GlcpNAc initiating sugar via a beta-(1-->3) linkage evidently formed by a Gtr5 variant, Gtr5K16, encoded in KL16. This reveals an altered or relaxed substrate specificity of this variant as the majority of Gtr5-type glycosyltransferases have previously been shown to form a beta-d-Galp-(1-->3)-d-GalpNAc linkage. The beta-Psep5Ac7Ac-(2-->4)-d-Galp linkage is predicted to be formed by the other glycosyltransferase, Gtr37, which does not match members of any known glycosyltransferase family.

Genes in order:

F917_03638, 1-1662 (-): transporter, TC 2.A.14.1.1
F917_03639, 2042-3412 (+)
F917_03640, 3456-4472 (-)
F917_03641, 4465-6135 (-)
F917_03642, 6132-7394 (-)
F917_03643, 7510-8385 (-)
F917_03644, 8410-9030 (-): transporter, TC 9.B.18.1.2
F917_03645, 9043-9885 (-): CAZyme, GT2_Glycos_transf_2 + GT2
F917_03646, 9889-11226 (-)
F917_03647, 11223-12653 (-)
F917_03648, 12631-13884 (-)
F917_03649, 13881-14933 (-)
F917_03650, 14935-15450 (-)
F917_03651, 15444-16490 (-): CAZyme, GT0
F917_03652, 16545-17237 (-)
F917_03653, 17240-18400 (-): signal transduction protein, Aminotran_1_2
F917_03654, 18402-19400 (-): transporter, TC 9.B.18.2.1
F917_03655, 19447-20721 (-)
F917_03656, 21077-22177 (+): transporter, TC 1.B.18.3.1
F917_03657, 22182-22610 (+)
F917_03658, 22630-24816 (+): transporter, TC 8.A.3.3.2
F917_03659, 25009-25731 (+)